CHTOP: pathway-derived functional interactions
Reactome functional interaction network. Organism: Homo sapiens.

- CHTOP acts on [catalysis, same complex, shared input] NXF1, NXF2, NXT1.
- CHTOP is acted on by [activation, shared input] AAAS, NDC1, NUP107, NUP133, NUP153, NUP155, NUP160, NUP188, NUP205, NUP210, NUP214, NUP35, NUP37, NUP42, NUP43, NUP50, NUP54, NUP58, NUP62, NUP85, NUP88, NUP93, NUP98, POM121, POM121C, RAE1, RANBP2, SEC13, SEH1L, TPR.
- CHTOP is acted on by [catalysis, same complex, shared input] CLP1, CPSF6, CPSF7, NUDT21, PCF11.
- CHTOP is acted on by [expression control] FOXA1, YY1.
- CHTOP is functionally linked, without direction, to [same complex, shared input] ALYREF, CASC3, CDC40, CPSF1, CPSF2, CPSF3, CPSF4, CSTF1, CSTF2, CSTF2T, CSTF3, DDX39A, DDX39B, DHX38, EIF4A3, FIP1L1, MAGOH, MAGOHB, NCBP1, NCBP2, PABPN1, PAPOLA, POLDIP3, RBM8A, RNPS1, SARNP, SLU7, SRRM1, SRSF1, SRSF11, SRSF2, SRSF3, SRSF4, SRSF5, SRSF6, SRSF7, SRSF9, SYMPK, THOC1, THOC2, THOC3, THOC5, THOC6, THOC7, U2AF1, U2AF1L4, U2AF2, UPF3B, WDR33, ZC3H11A.